Reaction: NADH + Chlorophyll b = 7-hydroxy-chlorophyll a + NAD(+)
Not balanced or not checked.

The same reaction in each source database:
- ModelSEED: NADH + H+ + Chlorophyll b = NAD + 7-hydroxy-chlorophyll a

Names: RXN-7678-(NAD); rxn1273_p

Source identifiers: ModelSEED rxn32208
MetaNetX MNXR180118
